NFKB1, RELA, Ub Complex with phosphate

Organism: Homo sapiens
Cofactors: Phosphate 

Regulation:
NFKB1, RELA Complex with phosphate activates (+) NFKB1, RELA, Ub Complex with phosphate
NFKB1, RELA, Ub Complex with phosphate activates (+) NFKB1,NFKBIA,RELA Complex with Phosphate

Subunits:
Nuclear factor NF-kappa-B p105 subunit (NFKB1, UniProt P19838). NF-kappa-B is a pleiotropic transcription factor present in almost all cell types and is the endpoint of a series of signal transduction events that are initiated by a vast array of stimuli related to many biological processes such as inflammation, immunity, differentiation, cell growth, tumorigenesis and apoptosis. NF-kappa-B is a homo- or heterodimeric complex formed by the Rel-like domain-containing proteins RELA/p65, RELB, NFKB1/p105, NFKB1/p50, REL and NFKB2/p52 and the heterodimeric p65-p50 complex appears to be most abundant one. The dimers bind at kappa-B sites in the DNA of their target genes and the individual dimers have distinct preferences for different kappa-B sites that they can bind with distinguishable affinity and specificity. Different dimer combinations act as transcriptional activators or repressors, respectively. NF-kappa-B is controlled by various mechanisms of post-translational modification and subcellular compartmentalization as well as by interactions with other cofactors or corepressors. NF-kappa-B complexes are held in the cytoplasm in an inactive state complexed with members of the NF-kappa-B inhibitor (I-kappa-B) family. In a conventional activation pathway, I-kappa-B is phosphorylated by I-kappa-B kinases (IKKs) in response to different activators, subsequently degraded thus liberating the active NF-kappa-B complex which translocates to the nucleus. NF-kappa-B heterodimeric p65-p50 and RelB-p50 complexes are transcriptional activators. The NF-kappa-B p50-p50 homodimer is a transcriptional repressor, but can act as a transcriptional activator when associated with BCL3. NFKB1 appears to have dual functions such as cytoplasmic retention of attached NF-kappa-B proteins by p105 and generation of p50 by a cotranslational processing. The proteasome-mediated process ensures the production of both p50 and p105 and preserves their independent function, although processing of NFKB1/p105 also appears to occur post-translationally. p50 binds to the kappa-B consensus sequence 5'-GGRNNYYCC-3', located in the enhancer region of genes involved in immune response and acute phase reactions. In a complex with MAP3K8, NFKB1/p105 represses MAP3K8-induced MAPK signaling; active MAP3K8 is released by proteasome-dependent degradation of NFKB1/p105.
Transcription factor p65 (RELA, UniProt Q04206). NF-kappa-B is a pleiotropic transcription factor present in almost all cell types and is the endpoint of a series of signal transduction events that are initiated by a vast array of stimuli related to many biological processes such as inflammation, immunity, differentiation, cell growth, tumorigenesis and apoptosis. NF-kappa-B is a homo- or heterodimeric complex formed by the Rel-like domain-containing proteins RELA/p65, RELB, NFKB1/p105, NFKB1/p50, REL and NFKB2/p52 and the heterodimeric p65-p50 complex appears to be most abundant one. The dimers bind at kappa-B sites in the DNA of their target genes and the individual dimers have distinct preferences for different kappa-B sites that they can bind with distinguishable affinity and specificity. Different dimer combinations act as transcriptional activators or repressors, respectively. NF-kappa-B is controlled by various mechanisms of post-translational modification and subcellular compartmentalization as well as by interactions with other cofactors or corepressors. NF-kappa-B complexes are held in the cytoplasm in an inactive state complexed with members of the NF-kappa-B inhibitor (I-kappa-B) family. In a conventional activation pathway, I-kappa-B is phosphorylated by I-kappa-B kinases (IKKs) in response to different activators, subsequently degraded thus liberating the active NF-kappa-B complex which translocates to the nucleus. NF-kappa-B heterodimeric p65-p50 and p65-c-Rel complexes are transcriptional activators. The NF-kappa-B p65-p65 complex appears to be involved in invasin-mediated activation of IL-8 expression. The inhibitory effect of I-kappa-B upon NF-kappa-B the cytoplasm is exerted primarily through the interaction with p65. p65 shows a weak DNA-binding site which could contribute directly to DNA binding in the NF-kappa-B complex. Associates with chromatin at the NF-kappa-B promoter region via association with DDX1. Essential for cytokine gene expression in T-cells (PubMed:15790681).
Polyubiquitin-C (UBC, UniProt P0CG48)